Type: synthetic organic

Targets:
1. 5-ht1e receptor [HTR1E] (agonist, full agonist; pKi 6.1-6.3; human; PMID 8380639, 15110837)
2. 5-HT1F receptor [HTR1F] (agonist, full agonist; pKi 7.4; human; PMID 8380639)
3. 5-HT2C receptor [HTR2C] (agonist, full agonist; pKi 6.2-7.0; human; PMID 10217294)
4. 5-HT6 receptor [Htr6] (agonist, full agonist; pKi 6.9; rat; PMID 9798944)
5. 5-HT7 receptor [Htr7] (agonist, full agonist; pKi 7.4-7.7; rat; PMID 8394362)

Ligand: 5-MeO-DMT